Reaction catalysed:
- spermidine + A + H2O = 4-aminobutanal + propane-1,3-diamine + AH2
Rhea reactions: spermidine + A + H2O = 4-aminobutanal + propane-1,3-diamine + AH2 (RHEA:14273)

This is EC 1.5.99.6, spermidine dehydrogenase.
Class: Oxidoreductases (EC 1.-.-.-) > Acting on the CH-NH group of donors (EC 1.5.-.-) > With other acceptors (EC 1.5.99.-)
Comments:
- Ferricyanide, 2,6-dichloroindophenol and cytochrome c can act as acceptor.
- 4-aminobutanal condenses non-enzymically to 1-pyrroline.
